LINC00636 (Homo sapiens): relations recorded in Comparative Toxicogenomics Database

LINC00636 is affected by benzo[a]pyrene [PMID 27901495].